Taurochenodeoxycholic Acid
Salmo salar, Comparative Toxicogenomics Database, MeSH D013655

Effects on cell and tissue processes:
- [Dichlorodiphenyl Dichloroethylene affects lipid metabolic process] which results in increased abundance of Taurochenodeoxycholic Acid, in Hepatocytes, Cells, Cultured (PMID 29148584)
